Compound: Phenylamil
KEGG compound C13752
Also called: Phenamil

## Properties
* Formula: C12H12ClN7O
* Exact mass: 305.0792
* Mol weight: 305.723

## Cross-references
* CAS: 2038-35-9
* PubChem: 586341
* ChEBI: 34919
* NIKKAJI: J345.811C
